Pathway figure: Genes involved in phenylpropanoids pathway are up regulated in the epidermis
Paper: Combining laser-assisted microdissection (LAM) and RNA-seq allows to perform a comprehensive transcriptomic analysis of epidermal cells of Arabidopsis embryo. Kaori Sakai, et al. Plant Methods. 2018;14:10. PMC5797369, F6
Possible Homo sapiens genes, matched automatically to the figure's text: GSTO2, GSTA5, GSTA1, GSTA4, GSTP1, GSTT2, GSTA3, FIS1, GSTT2B, GSTO1, GSTZ1, GSTA2, LYST, GSTM4, GSTM5, GSTK1, GSTM3, GSTM1, GSTM2

Caption: Genes involved in phenylpropanoids pathway are up regulated in the epidermis. Schematic representation of the phenylpropanoids pathway. Adapted from [], New phytol, 202:132:144. EBG: early biosynthetic genes. LBG: late biosynthetic genes. The red dots highlight the differentially expressed genes
